Organism: Arabidopsis thaliana
Source: AGRIS AtRegNet

Targets (11):
- VND7 (AT1G71930), vascular related NAC-domain protein 7: direct, Taylor-Teeples et al. 2014, PMID 25533953
- MYB83 (AT3G08500), myb domain protein 83: direct, Taylor-Teeples et al. 2014, PMID 25533953
- PAL4 (AT3G10340), phenylalanine ammonia-lyase 4: direct, PMID 25533953
- IRX1 (AT4G18780), cellulose synthase family protein: direct, Taylor-Teeples et al. 2014, PMID 25533953
- PGSIP3 (AT4G33330), plant glycogenin-like starch initiation protein 3: direct, Taylor-Teeples et al. 2014, PMID 25533953
- MYB46 (AT5G12870), myb domain protein 46: direct, Taylor-Teeples et al. 2014, PMID 25533953
- NAC083 (AT5G13180), NAC domain containing protein 83: direct, Taylor-Teeples et al. 2014, PMID 25533953
- IRX6 (AT5G15630), COBRA-like extracellular glycosyl-phosphatidyl inositol-anchored protein family: direct, Taylor-Teeples et al. 2014, PMID 25533953
- IRX3 (AT5G17420), Cellulose synthase family protein: direct, Taylor-Teeples et al. 2014, PMID 25533953
- CESA4 (AT5G44030), cellulose synthase A4: direct, Taylor-Teeples et al. 2014, PMID 25533953
- REV (AT5G60690), Homeobox-leucine zipper family protein / lipid-binding START domain-containing protein: direct, Taylor-Teeples et al. 2014, PMID 25533953

Regulon: ARF9 regulon
Regulator gene: AT4G23980, auxin response factor 9
